# Il1rl2+Il1rap
Organism: Mus musculus

Ligands in cell-cell communication lists:
Il1f10 (Interleukin-1 family member 10): listed by CellChatDB v2; IL1 signalling; secreted signaling; KEGG: mmu04060
Il36a (Interleukin-36 alpha): listed by CellChatDB v2; IL1 signalling; secreted signaling; KEGG: mmu04060
Il36b (Interleukin-36 beta): listed by CellChatDB v2; IL1 signalling; secreted signaling; KEGG: mmu04060
Il36g (Interleukin-36 gamma): listed by CellChatDB v2; IL1 signalling; secreted signaling; KEGG: mmu04060